Automatic matches of the figure's words to Homo sapiens gene names (unchecked): FAS, DIABLO, HLA-DRB1, BAD, BID, XIAP, CS, FADD

Caption: Role of survivin in caspase-mediated apoptosis. The activation of caspase-3 and caspase-mediated apoptosis are caused by the initiator caspases (caspase-8/-10 and -9) as part of the extrinsic and intrinsic apoptotic signaling pathways, respectively. In the extrinsic pathway, activated receptors, such as Fas and tumor necrosis factor receptor (TNFR), cause caspase-8/-10 activation. In the intrinsic pathway, stress signals alter the balance of pro- and anti-apoptotic members of the Bcl-2 family, resulting in the release of mitochondrial factors such as Smac/DIABLO and cytochrome c. These factors cause the activation of caspase-9. Survivin interacts with XIAP, preventing the activation of caspase-9 through the inhibition of apoptosome formation and with Smac/DIABLO hinders its pro-apoptotic function. The nuclear/cytosolic balance of survivin is regulated by the nuclear export receptor Crm1. Green-line arrow: stimulation; red t-bar: inhibition; black-line arrow: translocation of molecules/stimuli.
Paper: Survivin-Based Treatment Strategies for Squamous Cell Carcinoma. Andrea Santarelli, et al. Int J Mol Sci. 2018 Apr;19(4):971. PMC5979467, Figure 2
Pathway figure: Role of survivin in caspase-mediated apoptosis
